The proposed biosynthetic pathway of terreic acid (TA) in A
Heterologous pathway assembly reveals molecular steps of fungal terreic acid biosynthesis. Chuixing Kong, et al. Sci Rep. 2018;8:2116. PMC5794859, F1

The proposed biosynthetic pathway of terreic acid (TA) in A. terreus. The scheme was referred to ref. Hypothetical compounds are boxed. Proteins and intermediates for TA biosynthesis are shown. Proteins with an unknown function are marked with a question mark, and proteins whose functions needed to be verified are marked with an asterisk.

Possible Homo sapiens genes, matched automatically to the figure's text: ATM
